HTR2B: pathway-derived functional interactions
Reactome functional interaction network. Organism: Homo sapiens.

- HTR2B is acted on by [catalysis, shared input] CYSLTR1, CYSLTR2.
- HTR2B is acted on by [expression control] EP300.
- HTR2B is functionally linked, without direction, to [same complex, shared input] GNA11, GNA14, GNA15, GNAQ, GNB1, GNG2.